Pathway figure: Induction and function of SigR regulon in comparison with mammalian anti-oxidative Nrf2-Keap1 system
Paper: Conservation of thiol-oxidative stress responses regulated by SigR orthologues in actinomycetes. Min-Sik Kim, et al. Mol Microbiol. ;85(2):326-344. PMC4546429, F6

Caption: Induction and function of SigR regulon in comparison with mammalian anti-oxidative Nrf2-Keap1 system. SigR regulon is induced in response to thiol-reactive oxidants and electrophilic compounds, through inactivation of antisigma RsrA by forming intramolecular disulphide bond. Nrf2 regulon is induced by similar stressors, through inactivation of inhibitory factor Keap1 that facilitates degradation of Nrf2, by forming multiple intra- and inter-molecular disulphide bonds, and S-alkylation. Functions of SigR target genes overlap with those of Nrf2 targets to a large extent, which include thiol redox homeostasis, small thiol-mediated detoxification, protein quality control, and pentose phosphate pathway for generating NADPH. The scheme for Nrf2 activation mechanism is simplified to highlight analogy with SigR-RsrA (; ).
